Transcription factor: Vdr (vitamin D (1,25-dihydroxyvitamin D3) receptor)
Species: Mus musculus
Database: TRRUST v2
Content: regulatory links found by sentence-based text mining and checked by hand

Activated targets (2):
- Igfbp3 (insulin-like growth factor binding protein 3): PMID 18212051
- Nphs1 (nephrosis 1, nephrin): PMID 19474283

Repressed targets (1):
- Ctnnb1 (catenin beta 1): PMID 16543149

Targets, direction not stated (5):
- Runx2 (runt related transcription factor 2): PMID 17293108
- Tnfsf11 (tumor necrosis factor (ligand) superfamily, member 11): PMID 20227497
- Spp1 (secreted phosphoprotein 1): PMID 20227497
- Cyp3a41a (cytochrome P450, family 3, subfamily a, polypeptide 41A): PMID 18400206
- Lrp5 (low density lipoprotein receptor-related protein 5): PMID 17293108, 20227497
